Fatty acid biosynthesis in Rhodospirillum centenum (strain ATCC 51521 / SW)

Class: Lipid metabolism

Member: Acyl carrier protein, gene acpP (RC1_1570), UniProt B6IN76
  Location: Cytoplasm
  Function: Carrier of the growing fatty acid chain in fatty acid biosynthesis.
  Evidence for the pathway: by sequence model
Member: Beta-ketoacyl-[acyl-carrier-protein] synthase III, gene fabH (RC1_1327), UniProt B6IMR5, EC 2.3.1.180
  malonyl-[ACP] + acetyl-CoA + H(+) = 3-oxobutanoyl-[ACP] + CO2 + CoA [RHEA:12080]
  Location: Cytoplasm
  Function: Catalyzes the condensation reaction of fatty acid synthesis by the addition to an acyl acceptor of two carbons from malonyl-ACP. Catalyzes the first condensation reaction which initiates fatty acid synthesis and may therefore play a role in governing the total rate of fatty acid production. Possesses both acetoacetyl-ACP synthase and acetyl transacylase activities. Its substrate specificity determines the biosynthesis of branched-chain and/or straight-chain of fatty acids.
  Evidence for the pathway: by sequence model
